Left side:
- aldehydo-D-glucuronate (inside): CHEBI:142686; formula C6H9O7, charge -1; SMILES O=C[C@H](O)[C@@H](O)[C@H](O)[C@H](O)C(=O)[O-]
- H(+) [hydron] (inside): CHEBI:15378; formula H, charge 1; SMILES [H+]
Right side:
- aldehydo-D-glucuronate (outside): CHEBI:142686; formula C6H9O7, charge -1; SMILES O=C[C@H](O)[C@@H](O)[C@H](O)[C@H](O)C(=O)[O-]
- H(+) [hydron] (outside): CHEBI:15378; formula H, charge 1; SMILES [H+]
Reaction SMILES (left to right): [H]C(=O)[C@H](O)[C@@H](O)[C@H](O)[C@H](O)C(=O)[O-].[H+]>>[H]C(=O)[C@H](O)[C@@H](O)[C@H](O)[C@H](O)C(=O)[O-].[H+]
Status: approved, transport across a membrane, chemically balanced.

Enzymes curated in Swiss-Prot (3 proteins, 3 organisms):
- Bacillus subtilis (strain 168): exuT, Hexuronate transporter (O34456; curator inference; PMID:9882655)
- Escherichia coli (strain K12): exuT, Hexuronate transporter (P0AA78; curator inference; PMID:783117)
- Escherichia coli O157:H7: exuT, Hexuronate transporter (P0AA79; by similarity)

Literature: PMID:6343797

These participants make up RHEA:28955: aldehydo-D-glucuronate(in) + H(+)(in) = aldehydo-D-glucuronate(out) + H(+)(out)
Cross-references: EcoCyc TRANS-RXN-35; MetaCyc TRANS-RXN-35
